MNXR170492: reaction in the MetaNetX namespace

Reaction: 7-cyano-7-carbaguanosine(15) in tRNA + NH4(+) = archaeosine(15) in tRNA
Not balanced or not checked.
Compounds:
- 7-cyano-7-carbaguanosine(15) in tRNA (MNXM1090075; rheaG:10371)
- NH4(+) (MNXM729302; chebi:28938), H4N, charge 1, SMILES [H][N+]([H])([H])[H]
- archaeosine(15) in tRNA (MNXM1090842; rheaG:14170)

The same reaction in each source database:
- Rhea 55400: 7-cyano-7-carbaguanosine(15) in tRNA + NH4(+) = archaeosine(15) in tRNA
